Imam2013 - Metabolic network in Rhodobacter sphaeroides (iRsp1140) (BioModels MODEL1304240000): Taurine and hypotaurine metabolism
Organism: Cereibacter sphaeroides
4 reactions and 4 genes.

reaction | equation | compartment | EC | gene rule | PMID
hypotaurine:NAD+ oxidoreductase | Hypotaurine + NAD + H2O <-> Taurine + NADH + H | cytosol | - | ? | -
FAD dependent oxidoreductase | Taurine + 2-Oxoglutarate + Oxygen -> Sulfite + Aminoacetaldehyde + Succinate + CO2 + H | cytosol | - | RSP_4012 | -
aminotransferase | Taurine + Pyruvate <-> Sulfoacetaldehyde + L-Alanine | cytosol | - | RSP_0943 | -
sulfoacetaldehyde acetyltransferase | Sulfoacetaldehyde + Orthophosphate -> Acetylphosphate + Sulfite + H | cytosol | - | RSP_4011 | -

Genes: RSP_4011, RSP_4012, RSP_0943, ?